Organism: Mus musculus
Source: UbiBrowser, known E3 ligase substrates

Substrates (5):
- Dapk1 (death associated protein kinase 1): PMID 22199232
- Dll1 (delta like canonical Notch ligand 1): PMID 22199232
- Dll3 (delta like canonical Notch ligand 3): PMID 22199232
- Dll4 (delta like canonical Notch ligand 4): PMID 22199232
- Mib1 (MIB E3 ubiquitin protein ligase 1): PMID 22199232

E3 family: RING
E3 ubiquitin ligase: Mib1 (MIB E3 ubiquitin protein ligase 1)
